MNXR143707: UDP-glucose:ginsenoside-Rd beta-1,6-glucosyltransferase

Reaction: UDP + H(+) + (20S)-ginsenoside Rb1 = UDP-alpha-D-glucose + (20S)-ginsenoside Rd
Mass and charge balanced.
EC numbers: 2.4.1.-; 2.4.1.314 (ginsenoside Rd glucosyltransferase)

The same reaction in each source database:
- KEGG R10607 (UDP-glucose:ginsenoside-Rd beta-1,6-glucosyltransferase): UDP-glucose + Ginsenoside Rd <=> UDP + Ginsenoside Rb1
- MetaCyc RXN-8887: UDP-alpha-D-glucose + ginsenoside Rd => H+ + ginsenoside Rb1 + UDP
- Rhea 20872: (20S)-ginsenoside Rd + UDP-alpha-D-glucose = (20S)-ginsenoside Rb1 + UDP + H(+)
- ModelSEED rxn25213 (RXN-8887.c): ginsenoside Rd + UDP-GLUCOSE = UDP + ginsenoside Rb1
- ModelSEED rxn37377 (RXN-8887.c.metaexp.CPD-12575): UDP-glucose + ginsenoside Rd = UDP + ginsenoside Rb1
- ModelSEED rxn40357 (UDP-glucose:ginsenoside-Rd beta-1,6-glucosyltransferase): UDP-glucose + Ginsenoside Rd = UDP + Ginsenoside Rb1
